MNXR168925: reaction in the MetaNetX namespace

Reaction: holo-[ACP] + 2-hydroxybenzoyl-5'-AMP = salicyl-[ACP] + AMP
Not balanced or not checked.
Compounds:
- holo-[ACP] (MNXM1091285; rheaG:9685)
- 2-hydroxybenzoyl-5'-AMP (MNXM7760; chebi:86458), C17H17N5O9P, charge -1, SMILES NC1=NC=NC2=C1N=CN2[C@@H]1O[C@H](COP(=O)([O-])OC(=O)C2=C(O)C=CC=C2)[C@@H](O)[C@H]1O
- salicyl-[ACP] (MNXM1563429; rheaG:19022)
- AMP (MNXM728294; chebi:456215), C10H12N5O7P, charge -2, SMILES NC1=NC=NC2=C1N=CN2[C@@H]1O[C@H](COP(=O)([O-])[O-])[C@@H](O)[C@H]1O

The same reaction in each source database:
- Rhea 46708: 2-hydroxybenzoyl-5'-AMP + holo-[ACP] = salicyl-[ACP] + AMP + H(+)
